Benzphetamine
Homo sapiens, Comparative Toxicogenomics Database, MeSH D001589

Interactions in context:
- CYP2B6 protein results in increased metabolism of Benzphetamine (PMID 12464242, 15769884)
- Benzphetamine inhibits the reaction [CYP3A4 protein results in increased oxidation of 7-benzyloxy-4-trifluoromethylcoumarin] (PMID 19299527)
